PRMT8: pathway-derived functional interactions
Reactome functional interaction network. Organism: Homo sapiens.

- PRMT8 is acted on by [expression control] REST.